Intrinsic apoptosis signaling pathway.(A) Schematic diagram of the intrinsic or mitochondria apoptosis signaling pathway
Modeling heterogeneous responsiveness of intrinsic apoptosis pathway. Hsu Kiang Ooi, et al. BMC Syst Biol. 2013;7:65-65. PMC3733900, Figure 1

Intrinsic apoptosis signaling pathway.(A) Schematic diagram of the intrinsic or mitochondria apoptosis signaling pathway. Upon the release of Cytochrome C from mitochondria, it binds with apoptotic protease activating factor 1 (Apaf-1) to form the apoptosome. The apoptosome activates procaspase-9 into caspase 9, the initiator apoptotic caspase. Caspase 9 then cleaves and activates procaspase-3 to caspase3, the executioner or effector caspase. In turn, caspase 3 promotes the activation of caspase 9, forming a positive feedback loop. Meanwhile, the inhibitor of apoptosis protein (IAP) inhibits the activity of caspase 3. Elevated activity of caspase 3 induces irreversible fate of apoptosis. (B) Reaction scheme of our mathematical model of intrinsic apoptosis pathway, where Apaf-1, Cytochrome C, apoptosome, procaspase-9, caspase 9, procaspase-3 and caspase 3 are denoted by Apaf1, CC, a1cc, c9p, c9a, c3p and c3a, respectively. Note that the black arrows represent direct reactions such as binding, synthesis and degradation, the red line with hammerhead represents inhibiting regulatory reaction, and the two green arrows represent activating regulations, which are the modifications of the Fussenegger model.

Candidate Homo sapiens genes, from OCR of the figure and alias matching: CASP2, CASP5, CASP1, APAF1, CASP3, CASP7, CASP8, CASP4, CASP6, CASP14, CASP10, CASP12, CASP9
